Organism: Drosophila melanogaster
Source: UbiBrowser, known E3 ligase substrates

Substrates (2):
- Ser (Serrate): PMID 22199232
- Delta (delta): PMID 22199232

E3 family: RING
E3 ubiquitin ligase: mib1 (mind bomb 1)
